A mathematical model

Component cell_geometry
  values: V_myo = 25840 um3, V_SR = 2098 um3, A_cap = 15340 um2
Component membrane
  values: R = 8314.5 mJ per mole K, T = 295 kelvin, F = 96487 C per mole
  FVRT = F * V / (R * T)
  FVRT_Ca = 2 * FVRT
  V = {0 if time >= 0 and time <= 200; otherwise -80}
Component CaRU
  values: g_D = 0.065 um3 per ms, J_R = 0.02 um3 per ms, J_L = 0.000913 um3 per ms, N = 50000
Component CaRU_Transitions
  values: V_L = -2 mV, del_VL = 7 mV, phi_L = 2.35, t_L = 1 ms, tau_L = 650 ms, tau_R = 2.43 ms, phi_R = 0.05, theta_R = 0.012, K_RyR = 0.041 mM, K_L = 0.00022 mM, a = 0.0625, b = 14, c = 0.01, d = 100
  expVL = exp((V - V_L) / del_VL)
  t_R = 1.17 * t_L
  alpha_p = expVL / (t_L * (expVL + 1))
  alpha_m = phi_L / t_L
  beta_poc = C_oc^2 / (t_R * (C_oc^2 + K_RyR^2))
  beta_pcc = Ca_i^2 / (t_R * (Ca_i^2 + K_RyR^2))
  beta_m = phi_R / t_R
  epsilon_pco = C_co * (expVL + a) / (tau_L * K_L * (expVL + 1))
  epsilon_pcc = Ca_i * (expVL + a) / (tau_L * K_L * (expVL + 1))
  epsilon_m = b * (expVL + a) / (tau_L * (b * expVL + a))
  mu_poc = (C_oc^2 + c * K_RyR^2) / (tau_R * (C_oc^2 + K_RyR^2))
  mu_pcc = (Ca_i^2 + c * K_RyR^2) / (tau_R * (Ca_i^2 + K_RyR^2))
  mu_moc = theta_R * d * (C_oc^2 + c * K_RyR^2) / (tau_R * (d * C_oc^2 + c * K_RyR^2))
  mu_mcc = theta_R * d * (Ca_i^2 + c * K_RyR^2) / (tau_R * (d * Ca_i^2 + c * K_RyR^2))
Component DS_Calcium_Concentrations
  C_cc = Ca_i
  C_co = (Ca_i + J_R / g_D * Ca_SR) / (1 + J_R / g_D)
  C_oc = {(Ca_i + J_L / g_D * Ca_o * FVRT_Ca * exp(-FVRT_Ca) / (1 - exp(-FVRT_Ca))) / (1 + J_L / g_D * FVRT_Ca / (1 - exp(-FVRT_Ca))) if abs(FVRT_Ca) > 1e-09; otherwise (Ca_i + J_L / g_D * Ca_o) / (1 + J_L / g_D)}
  C_oo = {(Ca_i + J_R / g_D * Ca_SR + J_L / g_D * Ca_o * FVRT_Ca * exp(-FVRT_Ca) / (1 - exp(-FVRT_Ca))) / (1 + J_R / g_D + J_L / g_D * FVRT_Ca / (1 - exp(-FVRT_Ca))) if abs(FVRT_Ca) > 1e-09; otherwise (Ca_i + J_R / g_D * Ca_SR + J_L / g_D * Ca_o) / (1 + J_R / g_D + J_L / g_D)}
Component LCC_and_RyR_fluxes
  J_Rco = J_R * (Ca_SR - Ca_i) / (1 + J_R / g_D)
  J_Roo = {J_R * (Ca_SR - Ca_i + J_L / g_D * FVRT_Ca / (1 - exp(-FVRT_Ca)) * (Ca_SR - Ca_o * exp(-FVRT_Ca))) / (1 + J_R / g_D + J_L / g_D * FVRT_Ca / (1 - exp(-FVRT_Ca))) if abs(FVRT_Ca) > 1e-05; otherwise J_R * (Ca_SR - Ca_i + J_L / g_D * 1e-05 / (1 - exp(-1e-05)) * (Ca_SR - Ca_o * exp(-1e-05))) / (1 + J_R / g_D + J_L / g_D * 1e-05 / (1 - exp(-1e-05)))}
  J_Loc = {J_L * FVRT_Ca / (1 - exp(-FVRT_Ca)) * (Ca_o * exp(-FVRT_Ca) - Ca_i) / (1 + J_L / g_D * FVRT_Ca / (1 - exp(-FVRT_Ca))) if abs(FVRT_Ca) > 1e-05; otherwise J_L * 1e-05 / (1 - exp(-1e-05)) * (Ca_o * exp(-1e-05) - Ca_i) / (1 + J_L / g_D * 1e-05 / (1 - exp(-1e-05)))}
  J_Loo = {J_L * FVRT_Ca / (1 - exp(-FVRT_Ca)) * (Ca_o * exp(-FVRT_Ca) - Ca_i + J_R / g_D * (Ca_o * exp(-FVRT_Ca) - Ca_SR)) / (1 + J_R / g_D + J_L / g_D * FVRT_Ca / (1 - exp(FVRT_Ca))) if abs(FVRT_Ca) > 1e-05; otherwise J_L * 1e-05 / (1 - exp(-1e-05)) * (Ca_o * exp(-1e-05) - Ca_i + J_R / g_D * (Ca_o * exp(-1e-05) - Ca_SR)) / (1 + J_R / g_D + J_L / g_D * 1e-05 / (1 - exp(-1e-05)))}
Component CaRU_states
  denom = (alpha_p + alpha_m) * ((alpha_m + beta_m + beta_poc) * (beta_m + beta_pcc) + alpha_p * (beta_m + beta_poc))
  y_oc = alpha_p * beta_m * (alpha_p + alpha_m + beta_m + beta_pcc) / denom
  y_co = alpha_m * (beta_pcc * (alpha_m + beta_m + beta_poc) + beta_poc * alpha_p) / denom
  y_oo = alpha_p * (beta_poc * (alpha_p + beta_m + beta_pcc) + beta_pcc * alpha_m) / denom
  y_cc = alpha_m * beta_m * (alpha_m + alpha_p + beta_m + beta_poc) / denom
  y_ci = alpha_m / (alpha_p + alpha_m)
  y_oi = alpha_p / (alpha_p + alpha_m)
  y_ic = beta_m / (beta_pcc + beta_m)
  y_io = beta_pcc / (beta_pcc + beta_m)
  y_ii = 1 - y_oc - y_co - y_oo - y_cc - y_ci - y_ic - y_oi - y_io
Component CaRU_reduced_states
  values: z_1 = 0.98859, z_2 = 0.0087302, z_3 = 0.0026566
  r_1 = y_oc * mu_poc + y_cc * mu_pcc
  r_2 = (alpha_p * mu_moc + alpha_m * mu_mcc) / (alpha_p + alpha_m)
  r_3 = beta_m * mu_pcc / (beta_m + beta_pcc)
  r_4 = mu_mcc
  r_5 = y_co * epsilon_pco + y_cc * epsilon_pcc
  r_6 = epsilon_m
  r_7 = alpha_m * epsilon_pcc / (alpha_p + alpha_m)
  r_8 = epsilon_m
  z_4 = 1 - z_1 - z_2 - z_3
  d(z_1)/dtime = (-(r_1 + r_5)) * z_1 + r_2 * z_2 + r_6 * z_3
  d(z_2)/dtime = r_1 * z_1 - (r_2 + r_7) * z_2 + r_8 * z_4
  d(z_3)/dtime = r_5 * z_1 - (r_6 + r_3) * z_3 + r_4 * z_4
Component RyR_current
  J_R1 = y_oo * J_Roo + J_Rco * y_co
  J_R3 = J_Rco * beta_pcc / (beta_m + beta_pcc)
  I_RyR = (z_1 * J_R1 + z_3 * J_R3) * N / V_myo
Component LCC_current
  J_L1 = J_Loo * y_oo + J_Loc * y_oc
  J_L2 = J_Loc * alpha_p / (alpha_p + alpha_m)
  I_LCC = (z_1 * J_L1 + z_2 * J_L2) * N / V_myo
Component Na_Ca_Exchanger
  values: K_mNa = 87.5 mM, K_mCa = 1.38 mM, eta = 0.35, k_sat = 0.1, g_NCX = 0.0385 mM per ms
  I_NaCa = g_NCX * (exp(eta * FVRT) * Na_i^3 * Ca_o - exp((eta - 1) * FVRT) * Na_o^3 * Ca_i) / ((Na_o^3 + K_mNa^3) * (Ca_o + K_mCa) * (1 + k_sat * exp((eta - 1) * FVRT)))
Component SERCA
  values: g_SERCA = 0.00045 mM per ms, K_SERCA = 0.0005 mM
  I_SERCA = g_SERCA * Ca_i^2 / (K_SERCA^2 + Ca_i^2)
Component Sarcolemmal_Ca_pump
  values: g_pCa = 3.5e-06 mM per ms, K_mpCa = 0.0005 mM
  I_pCa = g_pCa * Ca_i / (K_mpCa + Ca_i)
Component Background_Ca_current
  values: g_CaB = 2.6875e-08 mM per mV ms
  E_Ca = R * T / (2 * F) * ln(Ca_o / Ca_i)
  I_CaB = g_CaB * (E_Ca - V)
Component SR_Ca_leak_current
  values: g_SRl = 1.8951e-05 per ms
  I_SR = g_SRl * (Ca_SR - Ca_i)
Component troponin_Ca_buffer
  values: k_m_TRPN = 0.04 per ms, k_p_TRPN = 40 per mM ms, B_TRPN = 0.07 mM
  I_TRPN = k_m_TRPN * (B_TRPN - TRPN) - k_p_TRPN * TRPN * Ca_i
Component calmodulin_Ca_buffer
  values: k_CMDN = 0.002382 mM, B_CMDN = 0.05 mM
  beta_CMDN = (1 + k_CMDN * B_CMDN / (k_CMDN + Ca_i)^2)^(-1)
Component intracellular_ion_concentrations
  values: Na_i = 10 mM, Ca_i = 0.0001 mM, Ca_SR = 0.7 mM, TRPN = 0.0636364 mM
  d(TRPN)/dtime = I_TRPN
  d(Ca_i)/dtime = beta_CMDN * (I_LCC + I_RyR - I_SERCA + I_SR + I_NaCa - I_pCa + I_CaB + I_TRPN)
  d(Ca_SR)/dtime = V_myo / V_SR * (-I_RyR + I_SERCA - I_SR)
  CaSR_plot = Ca_SR * V_SR / V_myo
Component extracellular_ion_concentrations
  values: Na_o = 140 mM, Ca_o = 1 mM

This is Model Status (CellML model, repository ModelEngineering/ExplorerSB).

Publication: PMID 15465866

This model is known to run in OpenCell and COR to reproduce the output shown in the publication.
ABSTRACT: Calcium (Ca2+)-induced Ca2+ release (CICR) in cardiac myocytes exhibits high gain and is graded. These properties result from local control of Ca2+ release. Existing local control models of Ca2+ release in which interactions between L-Type Ca2+ channels (LCCs) and ryanodine-sensitive Ca2+ release channels (RyRs) are simulated stochastically are able to reconstruct these properties, but only at high computational cost. Here we present a general analytical approach for deriving simplified models of local control of CICR, consisting of low-dimensional systems of coupled ordinary differential equations, from these more complex local control models in which LCC-RyR interactions are simulated stochastically. The resulting model, referred to as the coupled LCC-RyR gating model, successfully reproduces a range of experimental data, including L-Type Ca2+ current in response to voltage-clamp stimuli, inactivation of LCC current with and without Ca2+ release from the sarcoplasmic reticulum, voltage-dependence of excitation-contraction coupling gain, graded release, and the force-frequency relationship. The model does so with low computational cost.
The original publication reference is cited below:
A Simplified Local Control Model of Calcium-Induced Calcium Release in Cardiac Ventricular Myocytes, R. Hinch, J.R. Greenstein, A.J. Tanskanen, L. Xu, R.L. Winslow, 2004 Biophysical Journal, 87, 3723-3736, PubMed ID: 15465866